#; gltAB

Organism: Bacillus subtilis 168
Source: DBTBS 4.1

Genes; Synonyms; Direction; Genome position; function, COG ID and conserved groups, where given
gltA; -; 2010070..2014632; COG0069E
gltB; -; 2008572..2010053; COG0493ER; gltB-STA x1459-BAC
Operon evidence: Northern blotting (6.1 kb transcript)
Reference: Yoshida K, et al. (2003)
Comments:
Binding factor
Regulation; Location; Absolute position; Binding seq.(cis-element); Experimental evidence
GltC; Positive; -90:+20; 2014669..2014778; GTTTGTCTCACATCCATCTATCTCATTTTGAGATTCTTTTGATCTAAATTATATATTGTTTATATCGTTTTGAAAACCTACAATGATTATAGAGTTGTTAGATTTTATGA
Belitsky BR, et al. (1995): SDM DP Piccossi S, et al. (2007): FP Commichau FM, et al. (2007): RG, in vivo protein interaction assay Bohannon DE, et al. (1989): S1
GltR; Positive; -71:-57; 2014745..2014759; ATCTCATTTTGAGAT
Belitsky BR, et al. (1997): DB DP SDM
GltR; Positive; -49:-35; 2014723..2014737; ATCTAAATTATATAT
Belitsky BR, et al. (1997): DB DP SDM
SigA; Promoter; -47:+18; 2014671..2014735; CTAAATTATATATTGTTTATATCGTTTTGAAAACCTACAATGATTATAGAGTTGTTAGATTTTAT
Bohannon DE, et al. (1989): S1 Belitsky BR & Sonenshein AL (1997): PE
TnrA; Negative; +1:+26; 2014663..2014688; AGAGTTGTTAGATTTTATGACCGGTA
Belitsky BR, et al. (2000): FT Yoshida K, et al. (2003): AR HM GS
Terminator sequence; Absolute position; Position from stop codon; Free energy [kcal/mol]
Downstream of
AGAAACCGGTCTGGCTGCCAGCCGGTTTCTTTTTTTATTC >>>>>>>>> <<<<<<<<
gltB
